Target: TRAPPC12
Organism: Homo sapiens
Identifier: Q8WVT3
Protein name: Trafficking protein particle complex subunit 12

Regulation collected from pathway and interaction resources:
1. AR (Androgen receptor) regulates transcription of TRAPPC12 [HTRIdb; PMID 20610535]
2. Binding partners, no direction known: TECPR1 [SPIKE; PMID 20562859]; TRAPPC1 [HINT, Lit-BM-17; PMID 21525244, 33961781, 35271311, 26186194]; TRAPPC11 [HINT, Lit-BM-17; PMID 21525244, 33961781, 35271311, 26186194]; TRAPPC4 [HINT, Lit-BM-17; PMID 21525244, 33961781, 26186194]; TRAPPC6A [HINT, Lit-BM-17; PMID 21525244, 33961781, 26186194]; TRAPPC6B [HINT, Lit-BM-17; PMID 21525244, 33961781, 26186194]; TRAPPC8 [HINT, Lit-BM-17; PMID 21525244, 33961781, 26186194]

Intercellular roles and location: intracellular